Protein: CUL3 (cullin 3)
Species: Homo sapiens
Database: PhosphoSitePlus regulatory sites
Protein type: Cell cycle regulation; UBIQUITIN LIGASE; Ubiquitin conjugating system; Ubiquitin ligase
UniProt: Q13618

Modified sites with a known effect (2):
- K712 neddylation: AAIVRIMkSRKKMQH | domain Cullin_Nedd8 | function: molecular association, regulation; ubiquitination | protein binding: KEAP1 (induced); RBX1 (induced); CAND1 (induced) | note: Neddylation of Cul3 is required for Keap1-dependent ubiquitination of Nrf2 in vivo, but not in vitro. | PMID 16449638
- Y764 phosphorylation: TPEDRKVyTYVA___ | function: intracellular localization | PMID 22448038
